Relations of Homo sapiens 3-keto-beta-D-galactose in Recon X, through Pathway Commons
These relations were computed from reaction records, so a cited paper may support only one of the underlying steps.

3-keto-beta-D-galactose is produced from 3'-ketolactose [PMID 3109378].
3-keto-beta-D-galactose is used to produce 3'-ketolactose [PMID 3109378].
3-keto-beta-D-galactose reacts with D-glucopyranose [PMID 3109378].